MNXR164031: reaction in the MetaNetX namespace

Reaction: adenylylcarboxyglycine residue (MNXM145753) + [Protein]-S-sulfanyl-L-cysteine (MNXM163257) + a reduced two electron carrier (MNXM36) = thiocarboxyglycine residue (MNXM147324) + AMP (MNXM728294) + [Protein]-L-cysteine (MNXM73306) + Acceptor (MNXM8975)
Not balanced or not checked.
Compounds:
- adenylylcarboxyglycine residue (MNXM145753; chebi:83151), C12H15N6O8P*, charge -1, SMILES [*]NCC(=O)OP(=O)([O-])OC[C@H]1O[C@@H](N2C=NC3=C2N=CN=C3N)[C@H](O)[C@@H]1O
- [Protein]-S-sulfanyl-L-cysteine (MNXM163257; keggC:C21440), C4H6N2O2S2*2, charge 0, SMILES [*]NC(=O)[C@H](CSS)NC([*])=O
- a reduced two electron carrier (MNXM36; metacycM:Donor-H2), H4*, charge 0, SMILES [H][*]([H])([H])[H]
- thiocarboxyglycine residue (MNXM147324; chebi:83150), C2H3NOS*, charge -1, SMILES [*]NCC(=O)[S-]
- AMP (MNXM728294; chebi:456215), C10H12N5O7P, charge -2, SMILES NC1=NC=NC2=C1N=CN2[C@@H]1O[C@H](COP(=O)([O-])[O-])[C@@H](O)[C@H]1O
- [Protein]-L-cysteine (MNXM73306; keggC:C02743), C4H6N2O2S*2, charge 0, SMILES [*]NC(=O)[C@H](CS)NC([*])=O
- Acceptor (MNXM8975; keggC:C00028)
EC numbers: 2.8.1

The same reaction in each source database:
- MetaCyc RXN-18691: a carboxyadenylated [SAMP] C-terminal glycine + a [protein]-S-sulfanyl-L-cysteine + a reduced two electron carrier => a thiocarboxylated [SAMP] C-terminal glycine + a [protein]-L-cysteine + AMP + H+ + an oxidized electron carrier
